Ligand: SCGB1A1
Organism: Homo sapiens
Protein name: Uteroglobin

Receptors in cell-cell communication lists:
- LRP2 (Low-density lipoprotein receptor-related protein 2): listed by Baccin 2019 (via LIANA), CellTalkDB, Cellinker (via LIANA), ConnectomeDB2025, LIANA consensus, LRdb, NicheNet v2, OmniPath ligrecextra, Ramilowski 2015, connectomeDB2020, iTALK; secreted ligand; inferred from the human pair; literature supported; PMID 11278724, 16713569
- LMBR1L (Protein LMBR1L): listed by Baccin 2019 (via LIANA), CellTalkDB, Cellinker (via LIANA), LIANA consensus, LRdb, NicheNet v2, OmniPath ligrecextra, Ramilowski 2015, iTALK; literature supported; PMID 16423471
- CUBN (Cubilin): listed by ConnectomeDB2025; inferred from the human pair; PMID 11278724
- LCN1 (Lipocalin-1): listed by ConnectomeDB2025; PMID 16423471